Reaction class: C5x-C8y:*-*:C2x+C5x+O5x-C8x+C8y+O1a; C5x-C8y:*-*:C2x+C5x+O5x-C8x+C8y+O1a
KEGG reaction class RC00180 (atom-type changes at the reaction centre, the different atoms and the matched atoms)

Substrate-product pairs:
Catechol / o-Benzoquinone
3,4-Dihydroxy-L-phenylalanine / Dopaquinone
L-Dopachrome / 2-Carboxy-2,3-dihydro-5,6-dihydroxyindole
Dopamine / Dopamine quinone
5,6-Dihydroxyindole-2-carboxylate / 5,6-Indolequinone-2-carboxylic acid
5,6-Dihydroxyindole / Indole-5,6-quinone
Dopaxanthin / Dopaxanthin quinone
5-Hydroxybisphenol A / 4,5-Bisphenol-o-quinone
4-Bromocatechol / 4-Bromo-3,5-cyclohexadiene-1,2-dione
2,3-Dihydroxycarbamazepine / Carbamazepine-o-quinone

Reactions:
Oxygen + 2 3,4-Dihydroxy-L-phenylalanine <=> 2 Dopaquinone + 2 H2O (R00045)
Oxygen + 2 Catechol <=> 2 o-Benzoquinone + 2 H2O (R00058)
L-Dopachrome + 3,4-Dihydroxy-L-phenylalanine <=> 2-Carboxy-2,3-dihydro-5,6-dihydroxyindole + Dopaquinone (R03672)
2 5,6-Dihydroxyindole + Oxygen <=> 2 Indole-5,6-quinone + 2 H2O (R04884)
5-Hydroxybisphenol A <=> 4,5-Bisphenol-o-quinone (R06882)
4-Bromocatechol <=> 4-Bromo-3,5-cyclohexadiene-1,2-dione (R07077)
2,3-Dihydroxycarbamazepine <=> Carbamazepine-o-quinone (R08316)
2 Dopaxanthin + Oxygen <=> 2 Dopaxanthin quinone + 2 H2O (R08828)
2 Dopamine + Oxygen <=> 2 Dopamine quinone + 2 H2O (R08832)
2 5,6-Dihydroxyindole-2-carboxylate + Oxygen <=> 2 5,6-Indolequinone-2-carboxylic acid + 2 H2O (R08965)

Pathways:
Tyrosine metabolism (rn00350)
Bisphenol degradation (rn00363)
Betalain biosynthesis (rn00965)
Metabolism of xenobiotics by cytochrome P450 (rn00980)
Drug metabolism - cytochrome P450 (rn00982)
Metabolic pathways (rn01100)
Biosynthesis of secondary metabolites (rn01110)
Microbial metabolism in diverse environments (rn01120)

Orthologs:
polyphenol oxidase [EC:1.10.3.1] (K00422)
tyrosinase [EC:1.14.18.1] (K00505)
tyrosinase-related protein 1 [EC:1.14.18.-] (K00506)
